Data on one enzyme class from the literature (BRENDA)

Yonaha, K.; Toyama, S. Diamine transamination catalyzed by omega-amino acid:pyruvate aminotransferase of Pseudomonas sp. f-126 (1979), Agric. Biol. Chem., 43, 1043-1048.
Organisms: Pseudomonas sp., Pseudomonas sp. F-126
Natural substrates and products: 1,2-diaminoethane + pyruvate -> aminoethane + alanine (38% of the activity with beta-alanine) [Pseudomonas sp., Pseudomonas sp. F-126]; 1,6-diaminohexane + pyruvate -> 1-aminohexane + alanine (87% of the activity with beta-alanine) [Pseudomonas sp., Pseudomonas sp. F-126]; 1,7-diaminoheptane + pyruvate -> 1-aminoheptane + alanine (92% of the activity with beta-alanine) [Pseudomonas sp., Pseudomonas sp. F-126]; 1,8-diaminooctane + pyruvate -> 1-aminooctane + alanine (55% of the activity with beta-alanine) [Pseudomonas sp., Pseudomonas sp. F-126]; beta-alanine + pyruvate -> 3-oxopropionate + alanine (best substrate) [Pseudomonas sp.]; cadaverine + pyruvate -> 1-aminopentane + alanine (12% of the activity with beta-alanine) [Pseudomonas sp.]; one of the two amino groups of 1,2-diaminoethane, putrescine and cadaverine transaminates to pyruvate. The transamination between putrescine and pyruvate proceeds by a ping-pong bi bi mechanism. No substrate: 1,3-diaminopropane [Pseudomonas sp., Pseudomonas sp. F-126]; putrescine + pyruvate -> 4-aminobutanal + alanine (55% of the activity with beta-alanine) [Pseudomonas sp.]
Cofactors: pyridoxal 5'-phosphate [Pseudomonas sp.]
Activators (+): pyridoxal 5'-phosphate (preincubation with pyridoxal phosphate leads to an increase in the enzyme activity and the protection of the activity against heat inactivation at 40-60 and 65-80°C, respectively) [Pseudomonas sp.]
Inhibitors (-): 3-methyl-2-benzothiazolone hydrazone [Pseudomonas sp.]; aminoxy acetate [Pseudomonas sp.]; D-cycloserine [Pseudomonas sp.]; hydroxylamine [Pseudomonas sp.]; phenylhydrazine [Pseudomonas sp.]
KM: 0.00625 mM for pyruvate (pH 10.0, temperature not specified in the publication) [Pseudomonas sp.]; 0.0769 mM for putrescine (pH 10.0, temperature not specified in the publication) [Pseudomonas sp.]
Expression: up-regulated (expression is induced in presence of beta-alanine) [Pseudomonas sp.]
pH optimum: 10 (assay at) [Pseudomonas sp.]; 10.5-11 [Pseudomonas sp.]
Temperature optimum: 60 °C [Pseudomonas sp.]
pH stability: 8-10 (stable within) [Pseudomonas sp.]
Thermal stability: 60-65 °C (in presence of pyridoxal 5'-phosphate, inactivation is delayed) [Pseudomonas sp.]; 70 °C (rapid inactivation above) [Pseudomonas sp.]

Lu, C.D.; Itoh, Y.; Nakada, Y.; Jiang, Y. Functional analysis and regulation of the divergent spuABCDEFGH-spuI operons for polyamine uptake and utilization in Pseudomonas aeruginosa PAO1 (2002), J. Bacteriol., 184, 3765-3773.
Organisms: Pseudomonas aeruginosa
Function: physiological function a strain lacking SpuC activtiy is completely defective on putrescine and partially on agmatine utilization
Expression: putrescine or spermidine, but not agmatine, serve as inducer molecules of the spuA-spuI promoters (up-regulated)

Enzyme: EC 2.6.1.113: putrescine-pyruvate transaminase.
Synonyms: SpuC
BRENDA pathways: alanine metabolism
KEGG pathways: Arginine and proline metabolism; Propanoate metabolism; beta-Alanine metabolism
MetaCyc pathways: beta-alanine biosynthesis II; beta-alanine degradation II; putrescine degradation V
Lu 2002, Protein: spuC (Q9I6J2)
Lu 2002, Names used: SpuC